ferrichrome A biosynthesis

6 reactions in ModelSEED biochemistry, ordered through shared intermediates.

1. acetyl-CoA:acetoacetyl-CoA C-acetyltransferase (thioester-hydrolysing, carboxymethyl-forming) (rxn01454): H2O + Acetyl-CoA + Acetoacetyl-CoA => CoA + H+ + HMG-CoA. EC 2.3.3.10, 4.1.3.5; dG'0 -6.2 +/- 0.6 kcal/mol (eQuilibrator)
2. (S)-3-Hydroxy-3-methylglutaryl-CoA hydro-lyase (trans-3-methylglutaconyl-CoA-forming) (rxn01504): HMG-CoA <=> H2O + 3-Methylglutaconyl-CoA. EC 4.2.1.18; dG'0 1.6 +/- 0.5 kcal/mol (eQuilibrator)
3. hydroxy ornithine acylase (rxn47788): 3-Methylglutaconyl-CoA + N5-hydroxy-L-ornithine <=> CoA + methylglutaconyl hydroxy ornithine
4. unnamed reaction (rxn45492): 3 ATP + Glycine + 2 L-Serine + Fe+3 + 3 methylglutaconyl hydroxy ornithine <=> 3 H2O + 3 PPi + 3 AMP + 4 H+ + ferrichrome A
5. RXN-11128.c (rxn21419): O2 + Ornithine + H+ => H2O + N5-hydroxy-L-ornithine
6. unnamed reaction (rxn42682): NADPH + O2 + Ornithine => H2O + NADP + N5-hydroxy-L-ornithine. EC 1.14.13.195

Classes: Siderophore Biosynthesis; Secondary Metabolite Biosynthesis